Pathway figure: Verdinexor Targeting of CRM1 is a Promising Therapeutic Approach against RSV and Influenza Viruses
Paper: Verdinexor Targeting of CRM1 is a Promising Therapeutic Approach against RSV and Influenza Viruses. Jennifer A. Pickens, et al. Viruses. 2018 Jan;10(1):48. PMC5795461, F1
Automatic matches of the figure's words to Homo sapiens gene names (unchecked): TLR4, TLR10, NOD2, NLRP3, TLR3, TLR8, TLR7, IRF3, IRF7
Automatic matches of the figure's words to Mus musculus gene names (unchecked): Tlr4, Nod2, Nlrp3, Tlr3, Tlr8, Tlr7, Irf3, Irf7

Caption: RSV and IAV single-stranded RNA and double-stranded RNA moieties generated during viral replication are detected by both endosomal Toll-like receptors (TLR) 3 and TLR7/8, and cytoplasmic pattern recognition receptors (PRRs), resulting in activation of transcription factors interferon regulatory factors (IRF) 3, IRF7, and nuclear factor κB (NF-κB) production of pro-inflammatory cytokines, chemokines, and interferons. RSV and IAV have also been shown to increase expression of cell surface TLR4 and TLR10 PRRs that lead to NF-κB induced transcription of pro-inflammatory cytokine genes. Both viruses are detected by NLRP3 NLRs and activate the inflammasome pathway and downstream expression of IRF3 and NF-κB dependent immune responses, as well as direct production of interleukin (IL)-1B and IL-18.
